histone acetyltransferase (MYST family) (EC 2.3.1.48): catalytic mechanism

ESA1 Histone acyl transferase is able to catalyse the acylation of histone proteins at specific lysine residues, using acetyl coA as the acyl donor for the reaction. Acylation of histone proteins is important in the regulatation of DNA transcription, as it causes the chromasones to condense and become inaccessible to the enzymes required for unwinding and unzipping the DNA. As a result study of the mechanism by which acylation occurs is of interest to geneticists, and opens the possibility of manipulation of gene expression by designing activators or inhibitors of the enzymes catalysing the process. Histone acyl transferases in eukaryotes show much sequence homology, and can consequently be assigned to a superfamily (HAT). However, the mechanism of reaction has been previously thought to be not the same where the MYST subfamily, of which ESA1 is a representative, have an acylated enzyme intermediate in the reaction mechanism. Despite this, it has been proposed more recently ESA1 when in complex with two accessory proteins does in fact work proceed with direct attack from the target lysine residue on the acetyl-COA. It has been suggested the catalytic mechanism may reflect the enzyme's physiological surroundings.
Reference protein: Histone acetyltransferase ESA1, ESA1 (Q08649) of Saccharomyces cerevisiae (strain ATCC 204508 / S288c) (Baker's yeast)
Reaction: L-lysinium residue (CHEBI:29969) + acetyl-CoA(4-) (CHEBI:57288) => N(6)-acetyl-L-lysine residue (CHEBI:61930) + coenzyme A(4-) (CHEBI:57287) + hydron (CHEBI:15378)

Mechanism proposal 1 (rating 3 of 3): One reaction mechanism proposes it obeys ping-pong kinetics, with initial nucleophilic attack from Cys 304 on the acetyl-coA assisted by deprotonation of Cys 304 by the general base Glu 338. This results in the transfer of the acyl moiety to Cys 304. Histone binds and the target lysine is deprotonated by Glu 338 and then acts as a nucleophile, attacking the acyl moiety and resulting in Cys 304 acting as a leaving group. This transfers the acyl moiety to the Lysines epsilon NH group and forms the final product.
Step 1. Glu338 acts as a general base and deprotonates Cys304.
Step 2. Deprotonated Cys304 performs nucleophilic attack on the terminal acetyl group.
Step 3. Proton transfer from Glu338 to CoA, which then leaves the active site.
Step 4. Histone binds. Glu338 acts as a general base to deprotonate the histone lysine.
Step 5. Histone lysine acts as a nucleophile to attack the enzyme-substrate intermediate, acetylating itself.
Step 6. Water restores active site catalytic residues.
Chemical components: enzyme-substrate complex formation, intermediate terminated, inferred reaction step, overall product formed, bimolecular nucleophilic substitution, native state of enzyme regenerated, enzyme-substrate complex cleavage, overall reactant used, intermediate formation, proton transfer
References: The catalytic mechanism of the ESA1 histone acetyltransferase involves a self-acetylated intermediate (PMID:12368900); Writers and readers of histone acetylation: structure, mechanism, and inhibition. (PMID:24984779); Mechanisms of histone lysine-modifying enzymes: A computational perspective on the role of the protein environment. (PMID:27258188)

Mechanism proposal 2 (rating 3 of 3): More recent mutagenesis studies have ruled out Cys304 as a catalytic residue in the Esa1 that physiologically associates to two accessory proteins to form the complex piccolo NuA4. Therefore, this mechanism proposal is different to the one seen in the other proposed mechanism. Esa1 is proposed to share a similar mechanism to Gcn5 histone acetyl transferase. Glu338 acts as a base catalyst to deprotonate the histone lysine's amine group. This promotes the direct nucleophilic attack of the lysine on the acetyl group on Acetyl-CoA to form a tetrahedral intermediate. This intermediate collapses to give the products of acetylated lysine and CoA.
Step 1. Glu338 deprotonates histone lysine amine group, promoting its nucleophilicity.
Step 2. Lysine performs a nucleophilic attack on the acetyl group on acetyl-CoA.
Step 3. Tetrahedral intermediate collapses to form the products CoA and acetylated lysine on the histone protein.
Step 4. Glu338 is deprotonated to regenerate the active site.
Chemical components: bimolecular nucleophilic addition, intermediate terminated, inferred reaction step, overall product formed, native state of enzyme regenerated, unimolecular elimination by the conjugate base, overall reactant used, intermediate formation, proton transfer
References: Catalytic mechanism of a MYST family histone acetyltransferase. (PMID:17223684); Writers and readers of histone acetylation: structure, mechanism, and inhibition. (PMID:24984779); Mechanisms of histone lysine-modifying enzymes: A computational perspective on the role of the protein environment. (PMID:27258188)

Catalytic residues:
- Cys304 (Ser304 in PDB 1mj9 chain A, CATH 3.40.630.30): covalently attached, nucleofuge, nucleophile, proton acceptor, proton donor
- Glu338 (Glu338 in PDB 1mj9 chain A, CATH 3.40.630.30): activator, proton acceptor, proton donor
